Target: DNALI1
Organism: Homo sapiens
Identifier: O14645
Protein name: Axonemal dynein light intermediate polypeptide 1

Regulation collected from pathway and interaction resources:
- AR (Androgen receptor) regulates transcription of DNALI1 [HTRIdb; PMID 20610535]
- FOXJ1 (Forkhead box protein J1) induces transcription of DNALI1 [SIGNOR; PMID 23822649]
- Binding partners, no direction known: ABCF3 [HPRD, SPIKE; PMID 16169070]; EPS8 [HPRD, SPIKE; PMID 16169070]; HTT [IntAct, Lit-BM-17, SPIKE; PMID 15383276, 17500595, 32814053, 16713569]

Intercellular roles and location: intracellular